Text mining of the figure suggests these Homo sapiens genes: GRB2, STAT3, EGF, CXCR4
Text mining of the figure suggests these Mus musculus genes: Grb2, Stat3, Egf, Cxcr4

Caption: SHP2 plays a key role in NSC proliferation, differentiation, and migration. During NSC proliferation, several essential signaling branches, such as FGF/FGFR and VEGF/VEGFR, transmit the signal to adaptor proteins, for example, Grb2, and subsequently activate SHP2 as well as ERK pathway. Cell cycle-associated genes are considered as the target genes, for example, Bmi-1 is responsible for SHP2-mediated NSC proliferation. Besides, for NSC differentiation, it seems like SHP2 either regulates neurogenesis via ERK signaling or promotes astrogliogenesis through STAT3 signaling. On the other hand, SDF1/CXCR4 is responsible for migration of NSCs and their progenitors.
Paper: SHP2-Mediated Signal Networks in Stem Cell Homeostasis and Dysfunction. Chen Kan, et al. Stem Cells Int. 2018;2018:8351374. PMC6015663, F4
Pathway figure: SHP2 plays a key role in NSC proliferation, differentiation, and migration
